Regulated entity: SCN8A
Type: protein
Organism: Homo sapiens
Identifier: Q9UQD0
Protein name: Sodium channel protein type 8 subunit alpha

Curated causal relations that act on it:
1. TNF (Tumor necrosis factor) up-regulates the activity of SCN8A (indirect).
  Evidence (PMID 26112872; Mus musculus, cerebral cortical neuron): TNF-α increases Na(+) currents by accelerating the channel activation as well as increasing the expression of VGSCs in a mechanism dependent upon NF-κB and p38 MAPK signal pathways in CNS neurons. TNF-α increased Na(+) currents by accelerating the activation of VGSCs. The threshold for action potential (AP) was decreased and firing rate were increased. VGSCs were up-regulated at both the mRNA and protein levels.
2. CAMK2A (Calcium/calmodulin-dependent protein kinase type II subunit alpha) up-regulates the activity of SCN8A by phosphorylation at Ser641 (RRSVKRNsTVDCNGV), Thr642 (RSVKRNStVDCNGVV), Ser561 (PFLSRHNsKSSIFSF).
  Evidence (PMID 32611770; Homo sapiens, neuron): CaMKII enhances voltage-gated sodium channel Nav1.6 activity and neuronal excitability mmobilized peptide arrays and nanoflow LC-electrospray ionization/MS of Nav1.6 reveal potential sites of CaMKII phosphorylation, specifically Ser-561 and Ser-641/Thr-642 within the first intracellular loop of the channel.
3. CAMK2B (Calcium/calmodulin-dependent protein kinase type II subunit beta) up-regulates the activity of SCN8A by phosphorylation at Ser561 (PFLSRHNsKSSIFSF), Ser641 (RRSVKRNsTVDCNGV), Thr642 (RSVKRNStVDCNGVV).
  Evidence (PMID 32611770; Homo sapiens, neuron): CaMKII enhances voltage-gated sodium channel Nav1.6 activity and neuronal excitability mmobilized peptide arrays and nanoflow LC-electrospray ionization/MS of Nav1.6 reveal potential sites of CaMKII phosphorylation, specifically Ser-561 and Ser-641/Thr-642 within the first intracellular loop of the channel.
4. CAMK2D (Calcium/calmodulin-dependent protein kinase type II subunit delta) up-regulates the activity of SCN8A by phosphorylation at Ser561 (PFLSRHNsKSSIFSF), Ser641 (RRSVKRNsTVDCNGV), Thr642 (RSVKRNStVDCNGVV).
  Evidence (PMID 32611770; Homo sapiens, neuron): CaMKII enhances voltage-gated sodium channel Nav1.6 activity and neuronal excitability mmobilized peptide arrays and nanoflow LC-electrospray ionization/MS of Nav1.6 reveal potential sites of CaMKII phosphorylation, specifically Ser-561 and Ser-641/Thr-642 within the first intracellular loop of the channel.
5. CAMK2G (Calcium/calmodulin-dependent protein kinase type II subunit gamma) up-regulates the activity of SCN8A by phosphorylation at Ser641 (RRSVKRNsTVDCNGV), Thr642 (RSVKRNStVDCNGVV), Ser561 (PFLSRHNsKSSIFSF).
  Evidence (PMID 32611770; Homo sapiens, neuron): CaMKII enhances voltage-gated sodium channel Nav1.6 activity and neuronal excitability mmobilized peptide arrays and nanoflow LC-electrospray ionization/MS of Nav1.6 reveal potential sites of CaMKII phosphorylation, specifically Ser-561 and Ser-641/Thr-642 within the first intracellular loop of the channel.
6. GSK3B (Glycogen synthase kinase-3 beta) up-regulates the activity of SCN8A by phosphorylation at Thr1938 (HREKKEStPSTASLP).
  Evidence (PMID 29642012; Rattus norvegicus, neuron): In vivo genetic manipulations demonstrate that GSK3β and Nav1.6 are molecular determinants of MSN excitability and that silencing of GSK3β prevents maladaptive plasticity of IC MSNs. In vitro studies reveal direct interaction of GSK3β with Nav1.6 and phosphorylation at Nav1.6T1936 by GSK3β. A GSK3β-Nav1.6T1936 competing peptide reduces MSNs excitability in IC, but not EC rats. These results identify GSK3β regulation of Nav1.6 as a biosignature of MSNs maladaptive plasticity.
7. ESR1 (Estrogen receptor) increases the expression of SCN8A by transcriptional regulation (indirect).
  Evidence (PMID 22169964; Mus musculus, neuron): In this study, quantitative real-time PCR analysis showed that the gene expression levels of TTX-S (Nav1.1 and Nav1.7) and TTX-R (Nav1.8 and Nav1.9) sodium channel subtypes were elevated in DRGs of αERKO and βERKO mice, whereas Nav1.6 mRNA decreased in αERKOs but showed no changes in βERKO mice
8. TNF (Tumor necrosis factor) increases the expression of SCN8A by transcriptional regulation (indirect).
  Evidence (PMID 26112872; Mus musculus, cerebral cortical neuron): TNF-α increases Na(+) currents by accelerating the channel activation as well as increasing the expression of VGSCs in a mechanism dependent upon NF-κB and p38 MAPK signal pathways in CNS neurons. TNF-α increased Na(+) currents by accelerating the activation of VGSCs. The threshold for action potential (AP) was decreased and firing rate were increased. VGSCs were up-regulated at both the mRNA and protein levels.
9. CALM1 (Calmodulin-1) down-regulates the activity of SCN8A by binding.
  Evidence (PMID 11807557; Homo sapiens): Here we show that calmodulin (CaM), a ubiquitous Ca2+-sensing protein, binds to the carboxy-terminal 'IQ' domain of the human cardiac Na channel (hH1) in a Ca2+-dependent manner. This binding interaction significantly enhances slow inactivation-a channel-gating process linked to life-threatening idiopathic ventricular arrhythmias.
10. CALM2 (Calmodulin-2) down-regulates the activity of SCN8A by binding.
  Evidence (PMID 11807557; Homo sapiens, neuron): Here we show that calmodulin (CaM), a ubiquitous Ca2+-sensing protein, binds to the carboxy-terminal 'IQ' domain of the human cardiac Na channel (hH1) in a Ca2+-dependent manner. This binding interaction significantly enhances slow inactivation-a channel-gating process linked to life-threatening idiopathic ventricular arrhythmias.
11. CALM3 (Calmodulin-3) down-regulates the activity of SCN8A by binding.
  Evidence (PMID 11807557; Homo sapiens): Here we show that calmodulin (CaM), a ubiquitous Ca2+-sensing protein, binds to the carboxy-terminal 'IQ' domain of the human cardiac Na channel (hH1) in a Ca2+-dependent manner. This binding interaction significantly enhances slow inactivation-a channel-gating process linked to life-threatening idiopathic ventricular arrhythmias.
12. FGF11 (Fibroblast growth factor 11) down-regulates the activity of SCN8A by binding.
  Evidence (PMID 20679355; Homo sapiens, neuron): Sodium channel fast inactivation is modulated by alpha subunit interaction with a family of cytoplasmic proteins termed fibroblast growth factor homologous factors (FHFs). In this paper, we report that all A-type FHFs exert rapid onset long-term inactivation on Nav1.6 and other sodium channels.
13. FGF12 (Fibroblast growth factor 12) down-regulates the activity of SCN8A by binding.
  Evidence (PMID 20679355; Homo sapiens, neuron): Sodium channel fast inactivation is modulated by alpha subunit interaction with a family of cytoplasmic proteins termed fibroblast growth factor homologous factors (FHFs). In this paper, we report that all A-type FHFs exert rapid onset long-term inactivation on Nav1.6 and other sodium channels.
14. FGF13 (Fibroblast growth factor 13) down-regulates the activity of SCN8A by binding.
  Evidence (PMID 20679355; Homo sapiens, neuron): Sodium channel fast inactivation is modulated by alpha subunit interaction with a family of cytoplasmic proteins termed fibroblast growth factor homologous factors (FHFs). In this paper, we report that all A-type FHFs exert rapid onset long-term inactivation on Nav1.6 and other sodium channels.
15. FGF14 (Fibroblast growth factor 14) down-regulates the activity of SCN8A by binding.
  Evidence (PMID 20679355; Homo sapiens, neuron): Sodium channel fast inactivation is modulated by alpha subunit interaction with a family of cytoplasmic proteins termed fibroblast growth factor homologous factors (FHFs). In this paper, we report that all A-type FHFs exert rapid onset long-term inactivation on Nav1.6 and other sodium channels.
16. IL10 (Interleukin-10) represses the expression of SCN8A by transcriptional regulation (indirect).
  Evidence (PMID 23357618; Rattus norvegicus, neuron, spinal ganglion): Interleukin-10 down-regulates voltage gated sodium channels in rat dorsal root ganglion neurons. Consistent with the electrophysiological results, real-time PCR and western blot revealed that IL-10 (200 pg/ml) down-regulated VGSCs in both mRNA and protein levels and reversed the up-regulation of VGSCs by TNF-α.
17. NEDD4L (E3 ubiquitin-protein ligase NEDD4-like) destabilizes SCN8A by ubiquitination.
  Evidence (PMID 23778145; Mus musculus, neuron): The control of Nav density at the cell membrane is crucial to ensuring normal neuronal excitability. Navs are subject to posttranslational modifications that may influence their cell membrane availability. Ubiquitylation is a key process that orchestrates the internalization and subsequent degradation or recycling of Navs. This is accomplished by ubiquitin protein ligases, such as NEDD4-2 (neuronal precursor cell expressed developmentally downregulated-4 type 2).